MIB1 (Homo sapiens): relations recorded in Comparative Toxicogenomics Database
Gene-to-gene relations here were derived automatically, often by joining two papers through a shared chemical. They need not mean that one gene acts on the other.

MIB1 changes the state of DAPK1.
MIB1 has its state changed by AQP7 [PMID 11972053, 32406909]; AQP9 [PMID 11972053, 19341753, 32406909]; AS3MT [PMID 28537708, 32406909]; CTSL [PMID 23968587, 32406909]; GSTO1 [PMID 16930657, 32406909]; PNP [PMID 12928150, 19248796, 32406909]; SLCO1B1 [PMID 16479312, 32406909].
MIB1 is affected by Delta(9)-tetrahydrocannabinol [PMID 16597638]; Resveratrol [PMID 23557933]; Sanggenon C [PMID 37346933]; Zinc deficiency [PMID 18593933]; acrylamide [PMID 32763439]; aflatoxin B1 [PMID 27153756]; all-trans-retinoic acid [PMID 33167477]; aristolochic acid A [PMID 33212167]; arsenite(3-) [PMID 32406909]; avobenzone [PMID 31016361]; benzo[a]pyrene diol epoxide I [PMID 20018196]; butanal [PMID 26079696]; cadmium atom [PMID 35301059]; calcitriol [PMID 16002434]; copper(II) sulfate [PMID 19549813]; doxorubicin [PMID 29803840]; enzalutamide [PMID 30940724]; formaldehyde [PMID 23649840]; hydrogen peroxide [PMID 20044591]; lithium chloride [PMID 23527032]; methylmercury chloride [PMID 28001369]; paracetamol [PMID 21420995]; perfluorooctane-1-sulfonic acid [PMID 27153767]; sunitinib [PMID 31533062]; temozolomide [PMID 37346933].
MIB1 is affected by tunicamycin [PMID 22378314]; valproic acid [PMID 23179753, 27188386].
MIB1 is in a complex with G3BP1.